Propanoate metabolism in Streptomyces albus J1074
Subsystem of Salb-GEM, a genome-scale metabolic model of Streptomyces albus J1074. It holds 11 reactions and 19 genes.
The model file names no subsystems; reactions are grouped by the subsystem or pathway that their identifiers have in BiGG, VMH, KEGG or MetaCyc, so a group may be only a fragment of its pathway.

- 1-aminocyclopropane-1-carboxylate + H2O -> 2-Oxobutanoate + Ammonium in the cytoplasm. 4.1.99.4-RXN (EC 3.5.99.7), encoded by XNR_1559. Included by getModelFromHomology
- ATP + CoA + Propionate (n-C3:0) <-> AMP + Propanoyl-CoA + Diphosphate in the cytoplasm. acetyl-CoA synthase (propionate) (EC 6.2.1.1), encoded by XNR_0644 or XNR_2720 or XNR_4596. Included by getModelFromHomology
- ATP + Bicarbonate + Propanoyl-CoA -> ADP + H+ + (S)-Methylmalonyl-CoA + Phosphate in the cytoplasm. propionyl-CoA carboxylase (EC 6.4.1.3), encoded by XNR_2274 or (XNR_4212 and XNR_2273) or XNR_4211 or XNR_2274 or (XNR_4212 and XNR_2273) or XNR_4211. Included by getModelFromHomology
- CoA + 2-Methylcitrate <-> H2O + Oxaloacetate + Propanoyl-CoA in the cytoplasm. propanoyl-CoA:oxaloacetate C-propanoyltransferase (thioester-hydrolysing, 1-carboxyethyl-forming); (EC 2.3.3.5), encoded by XNR_0149. Additional reactions based on new genes from KEGG
- H2O + Acryloyl-CoA <-> 3-Hydroxypropanoyl coenzymeA in the cytoplasm. enoyl-CoA hydratase (EC 4.2.1.17), encoded by XNR_0300 or XNR_2271 or XNR_4027. Included by getModelFromHomology
- CoA + 3-Hydroxypropanoate <-> 3-Hydroxypropanoyl coenzymeA + H2O in the cytoplasm. 3-hydroxyisobutyryl-CoA hydrolase (EC 3.1.2.4), encoded by XNR_0152 or XNR_0335. Additional reactions based on new genes from KEGG
- CoA + (S)-Methylmalonate semialdehyde + NAD+ <-> H+ + (R)-Methylmalonyl-CoA + NADH in the cytoplasm. methylmalonate-semialdehyde dehydrogenase (methymalonate semialdehyde, non-decarboxylating) (EC 1.2.1.18), encoded by XNR_0154 or XNR_4241. Included by getModelFromHomology
- (R)-Methylmalonyl-CoA <-> Succinyl-CoA in the cytoplasm. (R)-Methylmalonyl-CoA CoA-carbonylmutase (EC 5.4.99.2), encoded by XNR_4666. Additional reactions based on new genes from KEGG
- CoA + (S)-Methylmalonate semialdehyde + NAD+ -> CO2 + NADH + Propanoyl-CoA in the cytoplasm. methylmalonate-semialdehyde dehydrogenase (methymalonate semialdehyde) (EC 1.2.1.27), encoded by XNR_0154 or XNR_4241. Included by getModelFromHomology
- (2S,3R)-3-Hydroxybutane-1,2,3-tricarboxylate <-> Pyruvate + Succinate in the cytoplasm. (2S,3R)-3-hydroxybutane-1,2,3-tricarboxylate pyruvate-lyase (succinate-forming) (EC 4.1.3.30), encoded by XNR_0148. Additional reactions based on new genes from KEGG
- 2-Methylcitrate <-> H2O + (Z)-But-2-ene-1,2,3-tricarboxylate in the cytoplasm. (2S,3S)-2-hydroxybutane-1,2,3-tricarboxylate hydro-lyase [(Z)-but-2-ene-1,2,3-tricarboxylate-forming] (EC 4.2.1.79), encoded by XNR_0147. Additional reactions based on new genes from KEGG

Genes: XNR_1559, XNR_0644, XNR_2720, XNR_4596, XNR_0300, XNR_2271, XNR_4027, XNR_0154, XNR_4241, XNR_2274, XNR_4212, XNR_2273, XNR_4211, XNR_0148, XNR_4666, XNR_0147, XNR_0149, XNR_0152, XNR_0335